Nicotinamide Adenine Dinucleotide Phosphate Oxidases in Glucose Homeostasis and Diabetes-Related Endothelial Cell Dysfunction
Nicotinamide Adenine Dinucleotide Phosphate Oxidases in Glucose Homeostasis and Diabetes-Related Endothelial Cell Dysfunction. Oliver Ian Brown, et al. Cells. 2021 Sep;10(9):2315. PMC8469180, F3

Insulin/Insulin like growth factor-1 signaling and insulin resistance. Insulin and insulin like growth factor-1 bind to the insulin receptor at the phospholipid bilayer of the cell resulting in activation of in several simultaneous protein cascades: Activation of insulin-receptor substrate-1 and downstream signaling via the interrupt the PI3K-Akt pathway, culminates in phosphorylation of Akt Phosphorylated Akt increases expression of eNOS leading to production of nitric oxide and brings about translocation of GLUT-4 transporters from the cytoplasm to the cell membrane allowing glucose to enter the cell. Activation of Shc and subsequent downstream signaling results in activation of ERK1/2, IKK, JNK and MAPK which phosphorylate IRS-1 and interrupt the PI3K-Akt pathway. Interruption of the PI3K-Akt pathway results in reduced entry of glucose into the cell and endothelial dysfunction. JNK, MAPK, ERK1/2 and IKK are inactivated by MAPK phosphates which is itself inhibited by ROS. Abbreviations: glucose transporter type 4 (GLUT-4), endothelial nitric oxide synthase (eNOS), extracellular signaling related kinase 1 and 2 (ERK1/2) growth factor receptor-bound protein 2 (Grb2), IκB kinase (IKK) Insulin receptor substrate 1 (IRS-1), c-Jun N-terminal (JNK), mitogen-activated protein kinase (MAPK), nitric oxide (NO), phosphoinositide 3-kinase (PI3K), phosphoinositide-dependent kinase-1 (PDK-1), reactive oxygen species (ROS), Son of Sevenless (SOS). Created with BioRender.com (accessed on 31 August 2021).

Possible Homo sapiens genes, matched automatically to the figure's text: GRB2, IRS1, PDK1
Possible Mus musculus genes, matched automatically to the figure's text: ras, Grb2, Pdk1
